Candidate Homo sapiens genes, from OCR of the figure and alias matching: MAPK9, MAPK8, MAPK10

Caption: Three modes of loser-cell elimination: JNK pathway–dependent apoptosis (A), apoptosis-independent extrusion (B), and engulfment by neighboring winner cells (C). A: in loser cells (red), JNK is intrinsically activated in a cell-autonomous manner. A cell-death-promoting factor (blue stars) secreted by abutting wild-type cells (green) cooperates with the JNK pathway to promote apoptosis in loser cells adjacent to wild-type cells. B: loser cells (red) are physically extruded by abutting wild-type cells (green). The extrusion process is followed by apoptosis. C: abutting wild-type cells (green) engulf and therefore kill loser cells (red).
Paper: Cell competition and its implications for development and cancer. Yoichiro Tamori, et al. J Genet Genomics. ;38(10):483-495. PMC3891807, F2
Pathway figure: Three modes of loser-cell elimination: JNK pathway–dependent apoptosis (A), apoptosis-independent extrusion (B), and engulfment by neighboring winner cells (C)
